Organism: Neisseria meningitidis serogroup C / serotype 2a (strain ATCC 700532 / DSM 15464 / FAM18)

Member: Cysteine desulfurase IscS, gene iscS (NMC1315), UniProt A1KUK1, EC 2.8.1.7
  (sulfur carrier)-H + L-cysteine = (sulfur carrier)-SH + L-alanine [RHEA:43892]
  Cofactors: pyridoxal 5'-phosphate
  Location: Cytoplasm
  Function: Master enzyme that delivers sulfur to a number of partners involved in Fe-S cluster assembly, tRNA modification or cofactor biosynthesis. Catalyzes the removal of elemental sulfur atoms from cysteine to produce alanine. Functions as a sulfur delivery protein for Fe-S cluster synthesis onto IscU, an Fe-S scaffold assembly protein, as well as other S acceptor proteins.
  Evidence for the pathway: by sequence model

Pathway: iron-sulfur cluster biosynthesis (cofactor biosynthesis) in Neisseria meningitidis serogroup C / serotype 2a (strain ATCC 700532 / DSM 15464 / FAM18).
